A drug

Properties
Formula: C6392H9874N1714O2006S40
Exact mass: 144021.2148
Mol weight: 144109.75
Type: Peptide Monoclonal antibody
Sequence: (Heavy chain) EVQLVESGGG LVQPGGSLRL SCAASGFTFR QNAWSWVRRA PGKGLEWVSA ISGSGGSTYY ADSVKGRFTI SRDNSKNTLY LQMNSLRAED TAVYYCAKGG DYGGNYFDYW GQGTLVTVSS ASTKGPSVFP LAPSSKSTSG GTAALGCLVK DYFPEPVTVS WNSGALTSGV HTFPAVLQSS GLYSLSSVVT VPSSSLGTQT YICNVNHKPS NTKVDKRVEP KSCDKTHTCP PCPAPELLGG PSVFLFPPKP KDTLMISRTP EVTCVVVDVS HEDPEVKFNW YVDGVEVHNA KTKPREEQYA STYRVVSVLT VLHQDWLNGK EYKCKVSNKA LPAPIEKTIS KAKGQPREPQ VYTLPPSREE MTKNQVSLTC LVKGFYPSDI AVEWESNGQP ENNYKTTPPV LDSDGSFFLY SKLTVDKSRW QQGNVFSCSV MHEALHNHYT QKSLSLSPG (Light chain) EIVLTQSPAT LSLSPGERAT LSCRASQSVS SYLAWYQQKP GQAPRLLIYD ASNRATGIPA SFSGSGSGTD FTLTISRLEP EDFAVYYCQQ YGSSPLTFGG GTKVEIKRTV AAPSVFIFPP SDEQLKSGTA SVVCLLNNFY PREAKVQWKV DNALQSGNSQ ESVTEQDSKD STYSLSSTLT LSKADYEKHK VYACEVTHQG LSSPVTKSFN RGEC (Disulfide bridge: H22-H96, H147-H203, H223-L214, H229-H'229, H232-H'232, H264-H324, H370-H428, H'22-H'96, H'147-H'203, H'223-L'214, H'264-H'324, H'370-H'428, L23-L88, L134-L194, L'23-L'88, L'134-'194)

Efficacy
Antineoplastic

Targets
HAVCR2 (CD366)

Pathways of the targets
Efferocytosis (hsa04148)

Name of this drug: Verzistobart (USAN/INN)
KEGG drug D12798

Classification
Target-based classification of drugs > Cell surface molecules and ligands > Other cell surface molecules > CD molecules > HAVCR2 (CD366)

Cross-references
CAS: 2649466-18-0
PubChem: 497621211
